RIOK1 (RIO kinase 1)
Homo sapiens, PhosphoSitePlus kinase-substrate dataset

Notation: residue and position, then seven residues on each side, with modifiable residues in lower case

Substrates (1):
- G3BP2 (G3BP stress granule assembly factor 2): T226 EELEEKsttPPPAEP (in vivo)
